A KEGG ortholog group

## Pathways
Bile secretion (map04976)

## Functional classification
KEGG Orthology (KO) > Brite Hierarchies > Protein families: signaling and cellular processes > Transporters
Transporters > Other transporters > Aquaporins and small neutral solute transporters > Aquaporins

The ortholog described above: aquaporin-8
KEGG ortholog K09869
Symbol: AQP8

## Genes in model organisms
Homo sapiens (human): AQP8
Mus musculus (house mouse): Aqp8
Rattus norvegicus (rat): Aqp8
Danio rerio (zebrafish): aqp8a.1, aqp8b, aqp8a.2

## Cross-references
GO: 0015250
TC: 1.A.8.16

## References
Ishibashi K et al. Aquaporin water channels in mammals. Clin Exp Nephrol 13:107-17 (2009) doi:10.1007/s10157-008-0118-6
